A compound

## Properties
  Formula: C4H4O5
  Exact mass: 132.0059
  Mol weight: 132.07

## Reactions
  this compound <=> Pyruvate + CO2 (R00217, EC 1.1.1.38, 1.1.1.40)
  this compound + H2O <=> Oxalate + Acetate (R00338, EC 3.7.1.1)
  (R,R)-Tartaric acid <=> this compound + H2O (R00339, EC 4.2.1.32)
  (S,S)-Tartaric acid <=> this compound + H2O (R00340, EC 4.2.1.81)
  ATP + this compound <=> ADP + Phosphoenolpyruvate + CO2 (R00341, EC 4.1.1.49)
  (S)-Malate + NAD+ <=> this compound + NADH + H+ (R00342, EC 1.1.1.299, 1.1.1.37)
  (S)-Malate + NADP+ <=> this compound + NADPH + H+ (R00343, EC 1.1.1.299, 1.1.1.82)
  ATP + Pyruvate + HCO3- <=> ADP + Orthophosphate + this compound (R00344, EC 6.4.1.1)
  Orthophosphate + this compound <=> H2O + Phosphoenolpyruvate + CO2 (R00345, EC 4.1.1.31)
  Diphosphate + this compound <=> Orthophosphate + Phosphoenolpyruvate + CO2 (R00346, EC 4.1.1.38)
  erythro-3-Hydroxy-Ls-aspartate <=> this compound + Ammonia (R00347, EC 4.3.1.20)
  2-Oxosuccinamate + H2O <=> this compound + Ammonia (R00348, EC 3.5.1.3)
  4-Carboxy-4-hydroxy-2-oxoadipate <=> this compound + Pyruvate (R00350, EC 4.1.3.17)
  Citrate + CoA <=> Acetyl-CoA + H2O + this compound (R00351, EC 2.3.3.1, 2.3.3.16)
  ATP + Citrate + CoA <=> ADP + Orthophosphate + Acetyl-CoA + this compound (R00352, EC 2.3.3.8)
  Malonyl-CoA + Pyruvate <=> Acetyl-CoA + this compound (R00353, EC 2.1.3.1)
  (3S)-Citryl-CoA <=> Acetyl-CoA + this compound (R00354, EC 4.1.3.34)
  L-Aspartate + 2-Oxoglutarate <=> this compound + L-Glutamate (R00355, EC 2.6.1.1)
  L-Aspartate + H2O + Oxygen <=> this compound + Ammonia + Hydrogen peroxide (R00357, EC 1.4.3.16, 1.4.3.2)
  D-Aspartate + H2O + Oxygen <=> this compound + Ammonia + Hydrogen peroxide (R00359, EC 1.4.3.1, 1.4.3.15)
  (S)-Malate + Oxygen <=> this compound + Hydrogen peroxide (R00360, EC 1.1.5.4)
  (S)-Malate + Quinone <=> this compound + Hydroquinone (R00361, EC 1.1.5.4)
  Citrate <=> Acetate + this compound (R00362, EC 4.1.3.6)
  this compound <=> 2-Hydroxyethylenedicarboxylate (R00363, EC 5.3.2.2)
  Glycine + this compound <=> Glyoxylate + L-Aspartate (R00373, EC 2.6.1.35)
  L-Alanine + this compound <=> Pyruvate + L-Aspartate (R00400, EC 2.6.1.12)
  GTP + this compound <=> GDP + Phosphoenolpyruvate + CO2 (R00431, EC 4.1.1.32)
  3-Oxalomalate <=> this compound + Glyoxylate (R00477, EC 4.1.3.13)
  L-Aspartate + 2-Oxo acid <=> alpha-Amino acid + this compound (R00493, EC 2.6.1.-)
  L-Aspartate + Phenylpyruvate <=> this compound + L-Phenylalanine (R00695, EC 2.6.1.70)
  ITP + this compound <=> IDP + Phosphoenolpyruvate + CO2 (R00726, EC 4.1.1.32)
  (S)-Methylmalonyl-CoA + Pyruvate <=> Propanoyl-CoA + this compound (R00930, EC 2.1.3.1)
  2-Methylcitrate + CoA <=> Propanoyl-CoA + this compound + H2O (R00931, EC 2.3.3.5)
  Oxaloacetate 4-methyl ester + H2O <=> this compound + Methanol (R01144, EC 3.1.1.44)
  (S)-Malate + FAD <=> this compound + FADH2 (R01257, EC 1.1.5.4)
  (S)-Lactate + this compound <=> (S)-Malate + Pyruvate (R01447, EC 1.1.99.7)
  Pyridoxamine + this compound <=> Pyridoxal + L-Aspartate (R01713, EC 2.6.1.31)
  this compound + L-Arogenate <=> L-Aspartate + Prephenate (R01731, EC 2.6.1.57, 2.6.1.78)
  (2S,3S)-2-Hydroxytridecane-1,2,3-tricarboxylate + CoA <=> Lauroyl-CoA + H2O + this compound (R03735, EC 2.3.3.2)
  D-Aspartate + (4R)-4-Hydroxy-2-oxoglutarate <=> this compound + L-erythro-4-Hydroxyglutamate (R05053, EC 2.6.1.21)
  threo-3-Hydroxy-L-aspartate <=> this compound + Ammonia (R05758, EC 4.3.1.16)
  L-Aspartate + H2O + NAD+ <=> this compound + Ammonia + NADH + H+ (R07164, EC 1.4.1.21)
  L-Aspartate + H2O + NADP+ <=> this compound + Ammonia + NADPH + H+ (R07165, EC 1.4.1.21)
  threo-3-Hydroxy-D-aspartate <=> this compound + Ammonia (R09683, EC 4.3.1.27)
  this compound + 2 Sodium cation <=> Pyruvate + CO2 + 2 Sodium cation (R12212, EC 7.2.4.2)
  Iminoaspartate + H2O <=> this compound + Ammonia (R13023, EC 1.4.1.21)
  (2E,4E)-2,4-Dihydroxy-4-[6-(4-hydroxyphenyl)-2,4-dioxodihydro-2H-pyran-3(4H)-ylidene]but-2-enoate + H2O <=> 5-(4-Hydroxyphenyl)-3-oxovalero-delta-lactone + this compound (R13076)
  3 ATP + NADPH + 3 CO2 + HCO3- + NADH + 4 Reduced ferredoxin + Hydroquinone + 6 H+ <=> 3 ADP + NADP+ + this compound + 3 Orthophosphate + NAD+ + 4 Oxidized ferredoxin + Quinone + H2O (R13206)
  3 ATP + NADPH + 4 CO2 + NADH + 4 Reduced ferredoxin + Hydroquinone + 6 H+ <=> 2 ADP + AMP + NADP+ + this compound + 2 Orthophosphate + Diphosphate + NAD+ + 4 Oxidized ferredoxin + Quinone (R13207)
  3 ATP + NADPH + 3 CO2 + HCO3- + 2 NADH + 4 Reduced ferredoxin + 7 H+ <=> 3 ADP + NADP+ + this compound + 3 Orthophosphate + 2 NAD+ + 4 Oxidized ferredoxin + H2O (R13222)
  L-Aspartate + (3R)-5-Guanidino-3-methyl-2-oxopentanoate <=> this compound + (3R)-3-Methyl-L-arginine (R13306, EC 2.6.1.126)

## Pathways
  Glycolysis / Gluconeogenesis (map00010)
  Citrate cycle (TCA cycle) (map00020)
  Alanine, aspartate and glutamate metabolism (map00250)
  Benzoate degradation (map00362)
  D-Amino acid metabolism (map00470)
  Pyruvate metabolism (map00620)
  Glyoxylate and dicarboxylate metabolism (map00630)
  Propanoate metabolism (map00640)
  Methane metabolism (map00680)
  Carbon fixation in photosynthetic organisms (map00710)
  Carbon fixation pathways in prokaryotes (map00720)
  Degradation of flavonoids (map00946)
  Biosynthesis of various other secondary metabolites (map00997)
  Biosynthesis of various antibiotics (map00998)
  Biosynthesis of various plant secondary metabolites (map00999)
  Biosynthesis of plant secondary metabolites (map01060)
  Biosynthesis of phenylpropanoids (map01061)
  Biosynthesis of terpenoids and steroids (map01062)
  Biosynthesis of alkaloids derived from shikimate pathway (map01063)
  Biosynthesis of alkaloids derived from ornithine, lysine and nicotinic acid (map01064)
  Biosynthesis of alkaloids derived from histidine and purine (map01065)
  Biosynthesis of alkaloids derived from terpenoid and polyketide (map01066)
  Biosynthesis of plant hormones (map01070)
  Metabolic pathways (map01100)
  Biosynthesis of secondary metabolites (map01110)
  Microbial metabolism in diverse environments (map01120)
  Carbon metabolism (map01200)
  2-Oxocarboxylic acid metabolism (map01210)
  Biosynthesis of amino acids (map01230)
  Biosynthesis of cofactors (map01240)
  Two-component system (map02020)
  Glucagon signaling pathway (map04922)
  Proximal tubule bicarbonate reclamation (map04964)
  Central carbon metabolism in cancer (map05230)

## Modules
  Gluconeogenesis, oxaloacetate => fructose-6P (M00003)
  Citrate cycle (TCA cycle, Krebs cycle) (M00009)
  Citrate cycle, first carbon oxidation, oxaloacetate => 2-oxoglutarate (M00010)
  Citrate cycle, second carbon oxidation, 2-oxoglutarate => this compound (M00011)
  Glyoxylate cycle (M00012)
  CAM (Crassulacean acid metabolism), dark (M00168)
  C4-dicarboxylic acid cycle, phosphoenolpyruvate carboxykinase type (M00170)
  C4-dicarboxylic acid cycle, NAD - malic enzyme type (M00171)
  C4-dicarboxylic acid cycle, NADP - malic enzyme type (M00172)
  Reductive citrate cycle (Arnon-Buchanan cycle) (M00173)
  Formaldehyde assimilation, serine pathway (M00346)
  Dicarboxylate-hydroxybutyrate cycle (M00374)
  Incomplete reductive citrate cycle, acetyl-CoA => oxoglutarate (M00620)
  Methylaspartate cycle (M00740)
  Methylcitrate cycle (M00982)

## Networks
  Citrate cycle and pyruvate metabolism (nt06031)

## Classification
  Compounds with biological roles > Organic acids > Carboxylic acids > 2-Oxocarboxylic acids
  Lipids > FA  Fatty acyls > FA01 Fatty Acids and Conjugates > FA0117 Dicarboxylic acids

Name of this compound: Oxaloacetate
KEGG compound C00036
Also called: Oxalacetic acid; Oxaloacetic acid; 2-Oxobutanedioic acid; 2-Oxosuccinic acid; keto-Oxaloacetate

## Cross-references
  CAS: 328-42-7
  PubChem: 3338
  ChEBI: 16452 30744
  LIPIDMAPS: LMFA01170120
  KNApSAcK: C00001197
  PDB-CCD: OAA[PDBj]
  J-GLOBAL: J5.675H
